C1y-C4a:O2x-*:C1y+O1a-C1y+O4a; C6a-C7x:O6a+*-*+O7x:C1y+O6a-C1y+O6a; O1a-O7x:*-C7x:C1y-C1y; O2x-O1a:C1y-*:C1y-C1y
KEGG reaction class RC00532 (atom-type changes at the reaction centre, the different atoms and the matched atoms)

## Substrate-product pairs
D-Glucuronate / D-Glucurono-6,2-lactone

## Reactions
D-Glucurono-6,2-lactone + H2O <=> D-Glucuronate (R01484)
